Organism: Homo sapiens
EC: 2.4.1.92
Copies in the complex: 2

Function
Involved in the biosynthesis of gangliosides GM2, GD2 and GA2.

Reactions catalysed
Uridine diphosphate-N-acetylgalactosamine + Lactosylceramide (d18:1/25:0) => Uridine 5'-diphosphate + Ganglioside GA2 (d18:1/9Z-18:1)
Uridine diphosphate-N-acetylgalactosamine + Ganglioside GM3 (d18:1/24:1(15Z)) => Uridine 5'-diphosphate + Ganglioside GM2 (d18:1/24:0)
Uridine diphosphate-N-acetylgalactosamine + Ganglioside GD3 (d18:1/24:1(15Z)) => Uridine 5'-diphosphate +  GD2
Uridine diphosphate-N-acetylgalactosamine + GT3 => Uridine 5'-diphosphate + GT2

Enzyme or complex: Beta-1,4 N-acetylgalactosaminyltransferase  (Beta-1,4 N-acetylgalactosaminyltransferase 1, B4GALNT1, UniProt Q00973)